Reaction: Reduced glutathione + Ketoprofenyl-acyl-CoA <-> Coenzyme A + Ketoprofenyl-S-acyl-glutathione (SABIO-RK)
MetaNetX Reaction: MNXR130237

Rattus norvegicus: glutathione transferase (EC 2.5.1.18). Source: Interaction of the electrophilic ketoprofenyl-glucuronide and ketoprofenyl-coenzyme A conjugates with cytosolic glutathione S-transferases (PMID 17962374).
  Ketoprofenyl-acyl-CoA + Reduced glutathione => Ketoprofenyl-S-acyl-glutathione + Coenzyme A; tissue liver; rate law Michaelis-Menten; pH 6.5, 30 °C; concentration(Reduced glutathione) 0.003 M, concentration(unknown compound) 2.34 mg/ml, concentration(Ketoprofenyl-acyl-CoA) 1e-05 to 0.001 M, Km(Ketoprofenyl-acyl-CoA) 0.000196 ± 7.06e-05 M